Equation: tRNA(Gly) + glycine + ATP = glycyl-tRNA(Gly) + AMP + diphosphate
Participants:
- tRNA(Gly): GENERIC:9664; reactive part AMP 3'-end residue (CHEBI:78442)
- glycine [glycine zwitterion]: CHEBI:57305; formula C2H5NO2, charge 0; SMILES [NH3+]CC(=O)[O-]
- ATP [ATP(4−)]: CHEBI:30616; formula C10H12N5O13P3, charge -4; SMILES Nc1ncnc2c1ncn2[C@@H]1O[C@H](COP(=O)([O-])OP(=O)([O-])OP(=O)([O-])[O-])[C@@H](O)[C@H]1O
- glycyl-tRNA(Gly): GENERIC:9683; reactive part 3'-glycyladenylyl group (CHEBI:78522)
- AMP [adenosine 5'-monophosphate(2−)]: CHEBI:456215; formula C10H12N5O7P, charge -2; SMILES Nc1ncnc2c1ncn2[C@@H]1O[C@H](COP(=O)([O-])[O-])[C@@H](O)[C@H]1O
- diphosphate [diphosphate(3−)]: CHEBI:33019; formula HO7P2, charge -3; SMILES O=P([O-])([O-])OP(=O)([O-])O
Reaction SMILES (left to right): *P(=O)([O-])OC[C@H]1O[C@@H](N2C=NC3=C(N)N=CN=C32)[C@H](O)[C@@H]1O.[NH3+]CC(=O)[O-].NC1=NC=NC2=C1N=CN2[C@@H]1O[C@H](COP(=O)([O-])OP(=O)([O-])OP(=O)([O-])[O-])[C@@H](O)[C@H]1O>>*P(=O)([O-])OC[C@H]1O[C@@H](N2C=NC3=C(N)N=CN=C32)[C@H](O)[C@@H]1OC(=O)C[NH3+].NC1=NC=NC2=C1N=CN2[C@@H]1O[C@H](COP(=O)([O-])[O-])[C@@H](O)[C@H]1O.O=P([O-])([O-])OP(=O)([O-])O
Status: approved, chemically balanced.

Enzymes curated in Swiss-Prot (859 proteins, 579 organisms):
- Arabidopsis thaliana (Mouse-ear cress): At1g29880 (O23627; experimental; PMID:11278923); EDD1 (Q8L785; experimental; PMID:11278923); At1g29870 (Q9FXG2)
- Homo sapiens (Human): GARS1 (P41250; physiological direction left-to-right; experimental; PMID:17544401, PMID:24898252, PMID:28675565)
- Saccharomyces cerevisiae (strain ATCC 204508 / S288c) (Baker's yeast): GRS1 (P38088; physiological direction left-to-right; experimental; PMID:23816885); GRS2 (Q06817; physiological direction left-to-right; experimental; PMID:23816885)
- Thermus thermophilus (strain ATCC 27634 / DSM 579 / HB8): glyQS (P56206; experimental; PMID:9490048, PMID:10064708)
- Acaryochloris marina (strain MBIC 11017): glyS (B0CD57; by sequence model); glyQ (B0CEQ4; by sequence model)
- Acetivibrio thermocellus (strain ATCC 27405 / DSM 1237 / JCM 9322 / NBRC 103400 / NCIMB 10682 / NRRL B-4536 / VPI 7372) (Clostridium thermocellum): glyQS (A3DF15; by sequence model)
- Acidithiobacillus ferrooxidans (strain ATCC 23270 / DSM 14882 / CIP 104768 / NCIMB 8455) (Ferrobacillus ferrooxidans (strain ATCC 23270)): glyS (B7J7P8; by sequence model)
- Acidithiobacillus ferrooxidans (strain ATCC 53993 / BNL-5-31) (Leptospirillum ferrooxidans (ATCC 53993)): glyS (B5EMS4; by sequence model)
- Acidobacterium capsulatum (strain ATCC 51196 / DSM 11244 / BCRC 80197 / JCM 7670 / NBRC 15755 / NCIMB 13165 / 161): glyS (C1F1J0; by sequence model)
- Acidovorax ebreus (strain TPSY) (Diaphorobacter sp. (strain TPSY)): glyQ (B9MCM3; by sequence model); glyS (B9MCM4; by sequence model)
- Acidovorax sp. (strain JS42): glyQ (A1W3F2; by sequence model); glyS (A1W3F3; by sequence model)
- Acinetobacter baumannii (strain AB0057): glyS (B7IA77; by sequence model)
- Acinetobacter baumannii (strain AB307-0294): glyS (B7GVW2; by sequence model)
- Acinetobacter baumannii (strain ACICU): glyS (B2HZR3; by sequence model)
- Acinetobacter baumannii (strain ATCC 17978 / DSM 105126 / CIP 53.77 / LMG 1025 / NCDC KC755 / 5377): glyS (A3M9C2; by sequence model)
- Acinetobacter baumannii (strain AYE): glyS (B0V7W2; by sequence model)
- Acinetobacter baumannii (strain SDF): glyS (B0VQA1; by sequence model)
- Acinetobacter baylyi (strain ATCC 33305 / BD413 / ADP1): glyS (Q6F7L8; by sequence model)
- Actinobacillus pleuropneumoniae serotype 3 (strain JL03): glyQ (B0BSX2; by sequence model); glyS (B0BSX5; by sequence model)
- Actinobacillus pleuropneumoniae serotype 5b (strain L20): glyQ (A3N398; by sequence model); glyS (A3N3A1; by sequence model)
- Actinobacillus pleuropneumoniae serotype 7 (strain AP76): glyQ (B3GZ52; by sequence model); glyS (B3GZ55; by sequence model)
- Actinobacillus succinogenes (strain ATCC 55618 / DSM 22257 / CCUG 43843 / 130Z): glyQ (A6VLE0; by sequence model); glyS (A6VLE1; by sequence model)
- Aeromonas hydrophila subsp. hydrophila (strain ATCC 7966 / DSM 30187 / BCRC 13018 / CCUG 14551 / JCM 1027 / KCTC 2358 / NCIMB 9240 / NCTC 8049): glyS (A0KEJ9; by sequence model); glyQ (A0KEK0; by sequence model)
- Aeromonas salmonicida (strain A449): glyQ (A4STG2; by sequence model); glyS (A4STG3; by sequence model)
- Aeropyrum pernix (strain ATCC 700893 / DSM 11879 / JCM 9820 / NBRC 100138 / K1): glyS (Q9YBF8; by sequence model)
- Afipia carboxidovorans (strain ATCC 49405 / DSM 1227 / KCTC 32145 / OM5) (Oligotropha carboxidovorans): glyQ (B6JEV8; by sequence model)
- Agathobacter rectalis (strain ATCC 33656 / DSM 3377 / JCM 17463 / KCTC 5835 / VPI 0990) (Eubacterium rectale): glyQS (C4ZAV7; by sequence model)
- Agrobacterium fabrum (strain C58 / ATCC 33970) (Agrobacterium tumefaciens (strain C58)): glyS (A9CK39; by sequence model); glyQ (Q8UHP1; by sequence model)
- Aliarcobacter butzleri (strain RM4018) (Arcobacter butzleri): glyQ (A8EW78; by sequence model)
- Aliivibrio fischeri (strain ATCC 700601 / ES114) (Vibrio fischeri): glyS (Q5E8Y5; by sequence model); glyQ (Q5E8Y6; by sequence model)
- Aliivibrio fischeri (strain MJ11) (Vibrio fischeri): glyQ (B5FEV9; by sequence model); glyS (B5FEW0; by sequence model)
- Aliivibrio salmonicida (strain LFI1238) (Vibrio salmonicida (strain LFI1238)): glyQ (B6EGT2; by sequence model); glyS (B6EGT3; by sequence model)
- Alkaliphilus metalliredigens (strain QYMF): glyQS (A6TSJ4; by sequence model)
- Alkaliphilus oremlandii (strain OhILAs) (Clostridium oremlandii (strain OhILAs)): glyQS (A8MG73; by sequence model)
- Alteromonas mediterranea (strain DSM 17117 / CIP 110805 / LMG 28347 / Deep ecotype): glyS (B4S277; by sequence model); glyQ (B4S278; by sequence model)
- Anaeromyxobacter dehalogenans (strain 2CP-C): glyS (Q2IQJ5; by sequence model); glyQ (Q2IQJ6; by sequence model)
- Anaeromyxobacter dehalogenans (strain ATCC BAA-258 / DSM 21875 / 2CP-1): glyS (B8JDD8; by sequence model); glyQ (B8JDD9; by sequence model)
- Anaeromyxobacter sp. (strain K): glyS (B4UG87; by sequence model); glyQ (B4UG88; by sequence model)
- Aquifex aeolicus (strain VF5): glyQ (O67081); glyS (O67898)
- Archaeoglobus fulgidus (strain ATCC 49558 / DSM 4304 / JCM 9628 / NBRC 100126 / VC-16): glyS (O29346; by sequence model)
- Aromatoleum aromaticum (strain DSM 19018 / LMG 30748 / EbN1) (Azoarcus sp. (strain EbN1)): glyS (Q5P766; by sequence model)
- Azoarcus olearius: glyS (A1K3J8; by sequence model)
- Azotobacter vinelandii (strain DJ / ATCC BAA-1303): glyS (C1DFV1; by sequence model)
- Bacillus anthracis: glyQS (Q81XT3; by sequence model)
- Bacillus cereus (strain ATCC 10987 / NRS 248): glyQS (Q72YG8; by sequence model)
- Bacillus cereus (strain ZK / E33L): glyQS (Q632E8; by sequence model)
- Bacillus licheniformis (strain ATCC 14580 / DSM 13 / JCM 2505 / CCUG 7422 / NBRC 12200 / NCIMB 9375 / NCTC 10341 / NRRL NRS-1264 / Gibson 46): glyQ (Q65H75; by sequence model)
- Bacillus pumilus (strain SAFR-032): glyQ (A8FFB1; by sequence model)
- Bacillus subtilis (strain 168): glyQ (P54380); glyS (P54381)
- Bacillus thuringiensis subsp. konkukian (strain 97-27): glyQS (Q6HBZ1; by sequence model)
- Bacillus velezensis (strain DSM 23117 / BGSC 10A6 / LMG 26770 / FZB42) (Bacillus amyloliquefaciens subsp. plantarum): glyQ (A7Z6U1; by sequence model)
- Baumannia cicadellinicola subsp. Homalodisca coagulata: glyQ (Q1LTU1; by sequence model); glyS (Q1LTU2; by sequence model)
- Bdellovibrio bacteriovorus (strain ATCC 15356 / DSM 50701 / NCIMB 9529 / HD100): glyQS (Q6MNT9; by sequence model)
- Bifidobacterium longum (strain NCC 2705): glyQS (Q8G7W9; by sequence model)
- Bombyx mori (Silk moth): GlyRS (Q04451; physiological direction left-to-right; by similarity)
- Bordetella avium (strain 197N): glyQ (Q2KX74; by sequence model)
- Bordetella pertussis (strain Tohama I / ATCC BAA-589 / NCTC 13251): glyQ (Q7W0Q6; by sequence model)
- Borrelia garinii subsp. bavariensis (strain ATCC BAA-2496 / DSM 23469 / PBi) (Borreliella bavariensis): glyQS (Q661P8; by sequence model)
- Borrelia hermsii (strain HS1 / DAH): glyQS (B2S075; by sequence model)
- Borreliella afzelii (strain PKo) (Borrelia afzelii): glyQS (Q0SNE2; by sequence model)
- Borreliella burgdorferi (strain ATCC 35210 / DSM 4680 / CIP 102532 / B31) (Borrelia burgdorferi): glyQS (O51344; by sequence model)
- Borreliella burgdorferi (strain ZS7) (Borrelia burgdorferi): glyQS (B7J1U3; by sequence model)
- Brachyspira hyodysenteriae (strain ATCC 49526 / WA1): glyQ (C0R0J6; by sequence model)
- Bradyrhizobium diazoefficiens (strain JCM 10833 / BCRC 13528 / IAM 13628 / NBRC 14792 / USDA 110): glyS (Q89S69; by sequence model); glyQ (Q89S70; by sequence model)
- Bradyrhizobium sp. (strain BTAi1 / ATCC BAA-1182): glyS (A5EED4; by sequence model)
- Brevibacillus brevis (strain 47 / JCM 6285 / NBRC 100599): glyQ (C0ZB87; by sequence model)
- Brucella abortus (strain 2308): glyQ (Q2YME4; by sequence model)
- Brucella abortus biovar 1 (strain 9-941): glyQ (Q57EW2; by sequence model)
- Brucella anthropi (strain ATCC 49188 / DSM 6882 / CCUG 24695 / JCM 21032 / LMG 3331 / NBRC 15819 / NCTC 12168 / Alc 37) (Ochrobactrum anthropi): glyQ (A6WW98; by sequence model)
- Brucella canis (strain ATCC 23365 / NCTC 10854 / RM-666): glyQ (A9M8H7; by sequence model)
- Brucella melitensis biotype 1 (strain ATCC 23456 / CCUG 17765 / NCTC 10094 / 16M): glyQ (Q8YFJ0; by sequence model)
- Brucella melitensis biotype 2 (strain ATCC 23457): glyQ (C0RHB0; by sequence model)
- Brucella suis (strain ATCC 23445 / NCTC 10510): glyQ (B0CK89; by sequence model)
- Brucella suis biovar 1 (strain 1330): glyQ (Q8G2C1; by sequence model)
- Buchnera aphidicola subsp. Acyrthosiphon pisum (strain 5A): glyS (B8D8T6; by sequence model); glyQ (B8D8T7; by sequence model)
- Buchnera aphidicola subsp. Acyrthosiphon pisum (strain APS) (Acyrthosiphon pisum symbiotic bacterium): glyS (P57235); glyQ (P57236)
- Buchnera aphidicola subsp. Acyrthosiphon pisum (strain Tuc7): glyS (B8D740; by sequence model); glyQ (B8D741; by sequence model)
- Buchnera aphidicola subsp. Baizongia pistaciae (strain Bp): glyS (P59573; by sequence model); glyQ (Q89AV6)
- Buchnera aphidicola subsp. Schizaphis graminum (strain Sg): glyQ (Q8KA06; by sequence model); glyS (Q8KA07; by sequence model)
- Caenorhabditis elegans: gars-1 (Q10039; physiological direction left-to-right; by similarity)
- Caldanaerobacter subterraneus subsp. tengcongensis (strain DSM 15242 / JCM 11007 / NBRC 100824 / MB4) (Thermoanaerobacter tengcongensis): glyQS (Q8RB46; by sequence model)
- Campylobacter concisus (strain 13826): glyQ (A7ZDY6; by sequence model)
- Campylobacter curvus (strain 525.92): glyQ (A7GZB9; by sequence model)
- Campylobacter fetus subsp. fetus (strain 82-40): glyQ (A0RPS8; by sequence model)
- Campylobacter hominis (strain ATCC BAA-381 / DSM 21671 / CCUG 45161 / LMG 19568 / NCTC 13146 / CH001A): glyQ (A7I198; by sequence model)
- Campylobacter jejuni (strain RM1221): glyQ (Q5HV77; by sequence model)
- Campylobacter jejuni subsp. doylei (strain ATCC BAA-1458 / RM4099 / 269.97): glyQ (A7H4C1; by sequence model)
- Campylobacter jejuni subsp. jejuni serotype O:2 (strain ATCC 700819 / NCTC 11168): glyQ (Q9PPK3; by sequence model)
- Campylobacter jejuni subsp. jejuni serotype O:23/36 (strain 81-176): glyQ (A1VZ59; by sequence model)
- Campylobacter jejuni subsp. jejuni serotype O:6 (strain 81116 / NCTC 11828): glyQ (A8FLD3; by sequence model)
- Campylobacter lari (strain RM2100 / D67 / ATCC BAA-1060): glyQ (B9KCN6; by sequence model)
- Caulobacter vibrioides (strain ATCC 19089 / CIP 103742 / CB 15) (Caulobacter crescentus): glyQ (Q9A8L2; by sequence model)
- Caulobacter vibrioides (strain NA1000 / CB15N) (Caulobacter crescentus): glyQ (B8H516; by sequence model)
- Cereibacter sphaeroides (strain ATCC 17023 / DSM 158 / JCM 6121 / CCUG 31486 / LMG 2827 / NBRC 12203 / NCIMB 8253 / ATH 2.4.1.) (Rhodobacter sphaeroides): glyS (Q3J5C7; by sequence model)
- Cereibacter sphaeroides (strain ATCC 17029 / ATH 2.4.9) (Rhodobacter sphaeroides): glyS (A3PH07; by sequence model)
- Chelativorans sp. (strain BNC1): glyQ (Q11KG2; by sequence model)
- Chlamydia muridarum (strain MoPn / Nigg): glyQS (Q9PLC6)
- Chlamydia pneumoniae (Chlamydophila pneumoniae): glyQS (Q9Z6W0)
- Chlamydia trachomatis serovar D (strain ATCC VR-885 / DSM 19411 / UW-3/Cx): glyQS (P0CE22)
- Chlamydia trachomatis serovar L2 (strain ATCC VR-902B / DSM 19102 / 434/Bu): glyQS (B0B923)
- Chlorobaculum tepidum (strain ATCC 49652 / DSM 12025 / NBRC 103806 / TLS) (Chlorobium tepidum): glyQS (Q8KAB1; by sequence model)
- Chromohalobacter israelensis (strain ATCC BAA-138 / DSM 3043 / CIP 106854 / NCIMB 13768 / 1H11) (Chromohalobacter salexigens): glyS (Q1R1N7; by sequence model)
- Citrifermentans bemidjiense (strain ATCC BAA-1014 / DSM 16622 / JCM 12645 / Bem) (Geobacter bemidjiensis): glyQ (B5ED83; by sequence model); glyS (B5ED84; by sequence model)
- Citrobacter koseri (strain ATCC BAA-895 / CDC 4225-83 / SGSC4696): glyS (A8ARE4; by sequence model); glyQ (A8ARE6; by sequence model)
- Clostridioides difficile (strain 630) (Peptoclostridium difficile): glyS (Q182B8; by sequence model); glyQ (Q182B9; by sequence model)
- Clostridium acetobutylicum (strain ATCC 824 / DSM 792 / JCM 1419 / IAM 19013 / LMG 5710 / NBRC 13948 / NRRL B-527 / VKM B-1787 / 2291 / W): glyQS (Q97EB8; by sequence model)
- Clostridium beijerinckii (strain ATCC 51743 / NCIMB 8052) (Clostridium acetobutylicum): glyQS (A6LPL6; by sequence model)
- Clostridium kluyveri (strain ATCC 8527 / DSM 555 / NBRC 12016 / NCIMB 10680 / K1): glyQS (A5N4L2; by sequence model)
- Clostridium kluyveri (strain NBRC 12016): glyQS (B9DY74; by sequence model)
- Clostridium perfringens (strain 13 / Type A): glyQS (Q8XHL9; by sequence model)
- Clostridium tetani (strain Massachusetts / E88): glyQS (Q899G6; by sequence model)
- Colwellia psychrerythraea (strain 34H / ATCC BAA-681) (Vibrio psychroerythus): glyS (Q48AS2; by sequence model)
- Coprothermobacter proteolyticus (strain ATCC 35245 / DSM 5265 / OCM 4 / BT): glyQ (B5Y7V5; by sequence model)
- Corynebacterium efficiens (strain DSM 44549 / YS-314 / AJ 12310 / JCM 11189 / NBRC 100395): glyQS (Q8FNG6; by sequence model)
- Corynebacterium glutamicum (strain ATCC 13032 / DSM 20300 / JCM 1318 / BCRC 11384 / CCUG 27702 / LMG 3730 / NBRC 12168 / NCIMB 10025 / NRRL B-2784 / 534): glyQS (Q8NNC6; by sequence model)
- Coxiella burnetii (strain CbuG_Q212) (Coxiella burnetii (strain Q212)): glyQ (B6J2A7; by sequence model)
- Coxiella burnetii (strain CbuK_Q154) (Coxiella burnetii (strain Q154)): glyQ (B6J8U0; by sequence model)
- Coxiella burnetii (strain Dugway 5J108-111): glyS (A9KBT7; by sequence model); glyQ (A9KBT8; by sequence model)
- Coxiella burnetii (strain RSA 331 / Henzerling II): glyQ (A9NB98; by sequence model); glyS (A9NB99; by sequence model)
- Coxiella burnetii (strain RSA 493 / Nine Mile phase I): glyS (P45651); glyQ (P94616)
- Crocosphaera subtropica (strain ATCC 51142 / BH68) (Cyanothece sp. (strain ATCC 51142)): glyQ (B1WQ23; by sequence model)
- Cronobacter sakazakii (strain ATCC BAA-894) (Enterobacter sakazakii): glyQ (A7MKR9; by sequence model); glyS (A7MKS3; by sequence model)
- Cupriavidus metallidurans (strain ATCC 43123 / DSM 2839 / NBRC 102507 / CH34) (Ralstonia metallidurans): glyQ (Q1LR92; by sequence model)
- Cupriavidus taiwanensis (strain DSM 17343 / BCRC 17206 / CCUG 44338 / CIP 107171 / LMG 19424 / R1) (Ralstonia taiwanensis (strain LMG 19424)): glyQ (B2AH98; by sequence model)
- Cutibacterium acnes (strain DSM 16379 / KPA171202) (Propionibacterium acnes): glyQS (Q6A964; by sequence model)
- Cyanothece sp. (strain PCC 7425 / ATCC 29141): glyQ (B8HU74; by sequence model)
- Dechloromonas aromatica (strain RCB): glyS (Q47A67; by sequence model)
- Deinococcus geothermalis (strain DSM 11300 / CIP 105573 / AG-3a): glyQS (Q1IXM3; by sequence model)
- Deinococcus radiodurans (strain ATCC 13939 / DSM 20539 / JCM 16871 / CCUG 27074 / LMG 4051 / NBRC 15346 / NCIMB 9279 / VKM B-1422 / R1): glyQS (Q9RSR5; by sequence model)
- Delftia acidovorans (strain DSM 14801 / SPH-1): glyQ (A9BXZ7; by sequence model); glyS (A9BXZ8; by sequence model)
- Desulfatibacillum aliphaticivorans: glyS (B8FKD8; by sequence model); glyQ (B8FKD9; by sequence model)
- Desulfitobacterium hafniense (strain DSM 10664 / DCB-2): glyS (B8FUJ0; by sequence model); glyQ (B8FUJ1; by sequence model)
- Desulfitobacterium hafniense (strain Y51): glyQ (Q24SW9; by sequence model); glyS (Q24SX0; by sequence model)
- Desulforamulus reducens (strain ATCC BAA-1160 / DSM 100696 / MI-1) (Desulfotomaculum reducens): glyS (A4J7C9; by sequence model); glyQ (A4J7D0; by sequence model)
- Desulforapulum autotrophicum (strain ATCC 43914 / DSM 3382 / VKM B-1955 / HRM2) (Desulfobacterium autotrophicum): glyS (C0QJ89; by sequence model); glyQ (C0QJ90; by sequence model)
- Desulforudis audaxviator (strain MP104C): glyQ (B1I1S8; by sequence model); glyS (B1I1T4; by sequence model)
- Desulfosudis oleivorans (strain DSM 6200 / JCM 39069 / Hxd3) (Desulfococcus oleovorans): glyQ (A9A0L5; by sequence model)
- Desulfotalea psychrophila (strain LSv54 / DSM 12343): glyQ (Q6AS28; by sequence model)
- Desulfovibrio desulfuricans (strain ATCC 27774 / DSM 6949 / MB): glyQ (B8IZ95; by sequence model)
- Dichelobacter nodosus (strain VCS1703A): glyQ (A5EV42; by sequence model); glyS (A5EV43; by sequence model)
- Dictyoglomus thermophilum (strain ATCC 35947 / DSM 3960 / H-6-12): glyS (B5YES4; by sequence model); glyQ (B5YES5; by sequence model)
- Dictyoglomus turgidum (strain DSM 6724 / Z-1310): glyS (B8E0E8; by sequence model); glyQ (B8E0E9; by sequence model)
- Dinoroseobacter shibae (strain DSM 16493 / NCIMB 14021 / DFL 12): glyS (A8LS45; by sequence model)
- Drosophila melanogaster (Fruit fly): GlyRS (Q9VUK8; physiological direction left-to-right; by similarity)
- Ectopseudomonas mendocina (strain ymp) (Pseudomonas mendocina): glyS (A4XN72; by sequence model); glyQ (A4XN73; by sequence model)
- Edwardsiella ictaluri (strain 93-146): glyS (C5B995; by sequence model); glyQ (C5B996; by sequence model)
- Encephalitozoon cuniculi (strain GB-M1) (Microsporidian parasite): ECU10_1790 (Q8SQZ6; by similarity)
- Enterobacter sp. (strain 638): glyQ (A4W572; by sequence model); glyS (A4W573; by sequence model)
- Enterococcus faecalis (strain ATCC 700802 / V583): glyQ (Q831U2; by sequence model); glyS (Q831U3; by sequence model)
- Erwinia tasmaniensis (strain DSM 17950 / CFBP 7177 / CIP 109463 / NCPPB 4357 / Et1/99): glyQ (B2VCH0; by sequence model); glyS (B2VCH1; by sequence model)
- Escherichia coli (strain 55989 / EAEC): glyQ (B7L6X1; by sequence model); glyS (B7L6X3; by sequence model)
- Escherichia coli (strain ATCC 8739 / DSM 1576 / NBRC 3972 / NCIMB 8545 / WDCM 00012 / Crooks): glyQ (B1IZN3; by sequence model); glyS (B1IZN4; by sequence model)
- Escherichia coli (strain K12 / DH10B): glyS (B1X8H5; by sequence model)
- Escherichia coli (strain K12 / MC4100 / BW2952): glyS (C4ZXE9; by sequence model); glyQ (C4ZXF0; by sequence model)
- Escherichia coli (strain K12): glyQ (P00960); glyS (P00961)
- Escherichia coli (strain SE11): glyS (B6I3C9; by sequence model); glyQ (B6I3D0; by sequence model)
- Escherichia coli (strain SMS-3-5 / SECEC): glyS (B1LJC0; by sequence model); glyQ (B1LJC1; by sequence model)
- Escherichia coli (strain UTI89 / UPEC): glyQ (Q1R536; by sequence model); glyS (Q1R537; by sequence model)
- Escherichia coli O127:H6 (strain E2348/69 / EPEC): glyS (B7ULB9; by sequence model); glyQ (B7ULC0; by sequence model)
- Escherichia coli O139:H28 (strain E24377A / ETEC): glyS (A7ZTA5; by sequence model); glyQ (A7ZTA6; by sequence model)
- Escherichia coli O157:H7: glyQ (P67026; by sequence model); glyS (P67031; by sequence model)
- Escherichia coli O157:H7 (strain EC4115 / EHEC): glyS (B5YVL1; by sequence model); glyQ (B5YVL2; by sequence model)
- Escherichia coli O17:K52:H18 (strain UMN026 / ExPEC): glyS (B7NEL0; by sequence model); glyQ (B7NEL1; by sequence model)
- Escherichia coli O1:K1 / APEC: glyS (A1AHA0; by sequence model); glyQ (A1AHA1; by sequence model)
- Escherichia coli O45:K1 (strain S88 / ExPEC): glyS (B7MER4; by sequence model); glyQ (B7MER5; by sequence model)
- Escherichia coli O6:H1 (strain CFT073 / ATCC 700928 / UPEC): glyQ (P67025; by sequence model); glyS (P67030; by sequence model)
- Escherichia coli O6:K15:H31 (strain 536 / UPEC): glyQ (Q0TBP3; by sequence model); glyS (Q0TBP4; by sequence model)
- Escherichia coli O7:K1 (strain IAI39 / ExPEC): glyS (B7NP55; by sequence model); glyQ (B7NP56; by sequence model)
- Escherichia coli O8 (strain IAI1): glyS (B7M3I1; by sequence model); glyQ (B7M3I2; by sequence model)
- Escherichia coli O81 (strain ED1a): glyS (B7N1L1; by sequence model); glyQ (B7N203; by sequence model)
- Escherichia coli O9:H4 (strain HS): glyS (A8A616; by sequence model); glyQ (A8A617; by sequence model)
- Escherichia fergusonii (strain ATCC 35469 / DSM 13698 / CCUG 18766 / IAM 14443 / JCM 21226 / LMG 7866 / NBRC 102419 / NCTC 12128 / CDC 0568-73): glyS (B7LTH3; by sequence model); glyQ (B7LTH4; by sequence model)
- Exiguobacterium artemiae (strain DSM 17290 / CCUG 55495 / CIP 109462 / JCM 13490 / 255-15) (Exiguobacterium sibiricum): glyQ (B1YL75; by sequence model)
- Fervidobacterium nodosum (strain ATCC 35602 / DSM 5306 / Rt17-B1): glyQ (A7HLW9; by sequence model)
- Francisella philomiragia subsp. philomiragia (strain ATCC 25017 / CCUG 19701 / FSC 153 / O#319-036): glyQ (B0TZH7; by sequence model)
- Francisella tularensis subsp. holarctica (strain FTNF002-00 / FTA): glyQ (A7NAI8; by sequence model)
- Francisella tularensis subsp. holarctica (strain LVS): glyQ (Q2A4U1; by sequence model)
- Francisella tularensis subsp. mediasiatica (strain FSC147): glyQ (B2SFN3; by sequence model)
- Francisella tularensis subsp. novicida (strain ATCC 15482 / CCUG 33449 / U112): glyQ (A0Q599; by sequence model)
- Francisella tularensis subsp. tularensis (strain WY96-3418): glyQ (A4IZJ6; by sequence model)
- Fusobacterium nucleatum subsp. nucleatum (strain ATCC 25586 / DSM 15643 / BCRC 10681 / CIP 101130 / JCM 8532 / KCTC 2640 / LMG 13131 / VPI 4355): glyS (Q8RH44; by sequence model); glyQ (Q8RH45; by sequence model)
- Geobacillus kaustophilus (strain HTA426): glyQS (Q5KUC1; by sequence model)
- Geobacillus thermodenitrificans (strain NG80-2): glyQS (A4ITQ8; by sequence model)
- Geobacter metallireducens (strain ATCC 53774 / DSM 7210 / GS-15): glyQ (Q39RG4; by sequence model); glyS (Q39RG5; by sequence model)
- Geobacter sp. (strain M21): glyS (C6E0B4; by sequence model)
- Geobacter sulfurreducens (strain ATCC 51573 / DSM 12127 / PCA): glyS (Q74FM7; by sequence model); glyQ (Q74FM8; by sequence model)
- Geotalea daltonii (strain DSM 22248 / JCM 15807 / FRC-32) (Geobacter daltonii): glyS (B9M5V4; by sequence model)
- Geotalea uraniireducens (strain Rf4) (Geobacter uraniireducens): glyS (A5G7Q7; by sequence model); glyQ (A5G7Q8; by sequence model)
- Glaesserella parasuis serovar 5 (strain SH0165) (Haemophilus parasuis): glyQ (B8F706; by sequence model); glyS (B8F711; by sequence model)
- Gloeobacter violaceus (strain ATCC 29082 / PCC 7421): glyQ (Q7NKN1; by sequence model)
- Gloeothece citriformis (strain PCC 7424) (Cyanothece sp. (strain PCC 7424)): glyS (B7KD52; by sequence model); glyQ (B7KHU5; by sequence model)
- Granulibacter bethesdensis (strain ATCC BAA-1260 / CGDNIH1): glyQ (Q0BQA2; by sequence model)
- Haemophilus aegyptius: glyS (O30836)
- Haemophilus ducreyi (strain 35000HP / ATCC 700724): glyQ (Q7VKG5; by sequence model); glyS (Q7VKG6; by sequence model)
- Haemophilus influenzae (strain 86-028NP): glyQ (Q4QLY1; by sequence model); glyS (Q4QLY5; by sequence model)
- Haemophilus influenzae (strain ATCC 51907 / DSM 11121 / KW20 / Rd): glyQ (P43821); glyS (P43822)
- Haemophilus influenzae (strain PittEE): glyQ (A5UDE0; by sequence model); glyS (A5UDE3; by sequence model)
- Haemophilus influenzae (strain PittGG): glyS (A5UI65; by sequence model); glyQ (A5UI68; by sequence model)
- Hahella chejuensis (strain KCTC 2396): glyS (Q2SQY0; by sequence model)
- Halalkalibacterium halodurans (strain ATCC BAA-125 / DSM 18197 / FERM 7344 / JCM 9153 / C-125) (Bacillus halodurans): glyS (Q9KD48); glyQ (Q9KD49)
- Halothermothrix orenii (strain H 168 / OCM 544 / DSM 9562): glyS (B8CXH5; by sequence model)
- Hamiltonella defensa subsp. Acyrthosiphon pisum (strain 5AT): glyQ (C4K459; by sequence model); glyS (C4K460; by sequence model)
- Helicobacter acinonychis (strain Sheeba): glyQ (Q17X26; by sequence model)
- Helicobacter hepaticus (strain ATCC 51449 / 3B1): glyQ (Q7VIS3; by sequence model)
- Helicobacter pylori (strain ATCC 700392 / 26695) (Campylobacter pylori): glyQ (P56453); glyS (P56454)
- Helicobacter pylori (strain DSM 105292 / G27): glyQ (B5Z7W3; by sequence model); glyS (B5Z7X4; by sequence model)
- Helicobacter pylori (strain HPAG1): glyS (Q1CSQ2; by sequence model); glyQ (Q1CSR1; by sequence model)
- Helicobacter pylori (strain J99 / ATCC 700824) (Campylobacter pylori J99): glyS (Q9ZKM9); glyQ (Q9ZKP1)
- Helicobacter pylori (strain P12): glyQ (B6JMI0; by sequence model); glyS (B6JMJ2; by sequence model)
- Helicobacter pylori (strain Shi470): glyQ (B2UUA6; by sequence model); glyS (B2UUB6; by sequence model)
- Heliobacterium modesticaldum (strain ATCC 51547 / Ice1): glyQ (B0TAF7; by sequence model)
- Herminiimonas arsenicoxydans: glyQ (A4G262; by sequence model)
- Histophilus somni (strain 129Pt) (Haemophilus somnus): glyS (Q0I273; by sequence model)
- Histophilus somni (strain 2336) (Haemophilus somnus): glyS (B0UWA9; by sequence model)
- Hyphomonas neptunium (strain ATCC 15444): glyS (Q0C4C9; by sequence model)
- Idiomarina loihiensis (strain ATCC BAA-735 / DSM 15497 / L2-TR): glyS (Q5QY35; by sequence model)
- Janthinobacterium sp. (strain Marseille) (Minibacterium massiliensis): glyS (A6SV18; by sequence model); glyQ (A6SV19; by sequence model)
- Klebsiella pneumoniae subsp. pneumoniae (strain ATCC 700721 / MGH 78578): glyS (A6TFH4; by sequence model); glyQ (A6TFH5; by sequence model)
- Klebsiella variicola (strain 342) (Klebsiella pneumoniae): glyQ (B5XMY6; by sequence model); glyS (B5XMY7; by sequence model)
- Lachnoclostridium phytofermentans (strain ATCC 700394 / DSM 18823 / ISDg) (Clostridium phytofermentans): glyQS (A9KJ36; by sequence model)
- Lachnospira eligens (strain ATCC 27750 / DSM 3376 / VPI C15-48 / C15-B4) (Eubacterium eligens): glyQS (C4Z1I4; by sequence model)
- Lacticaseibacillus casei (strain BL23) (Lactobacillus casei): glyS (B3WEK6; by sequence model)
- Lacticaseibacillus paracasei (strain ATCC 334 / BCRC 17002 / CCUG 31169 / CIP 107868 / KCTC 3260 / NRRL B-441) (Lactobacillus paracasei): glyQ (Q038U2; by sequence model); glyS (Q038U3; by sequence model)
- Lactiplantibacillus plantarum (strain ATCC BAA-793 / NCIMB 8826 / WCFS1) (Lactobacillus plantarum): glyQ (Q88VS2; by sequence model); glyS (Q88VS3; by sequence model)
- Lactobacillus acidophilus (strain ATCC 700396 / NCK56 / N2 / NCFM): glyS (Q5FJU0; by sequence model)
- Lactobacillus delbrueckii subsp. bulgaricus (strain ATCC BAA-365 / Lb-18): glyS (Q04A23; by sequence model)
- Lactobacillus gasseri (strain ATCC 33323 / DSM 20243 / BCRC 14619 / CIP 102991 / JCM 1131 / KCTC 3163 / NCIMB 11718 / NCTC 13722 / AM63): glyS (Q042Y5; by sequence model)
- Lactobacillus helveticus (strain DPC 4571): glyS (A8YVM4; by sequence model)
- Lactobacillus johnsonii (strain CNCM I-12250 / La1 / NCC 533): glyS (Q74IZ2; by sequence model)
- Lactococcus lactis subsp. cremoris (strain MG1363): glyS (A2RL88; by sequence model)
- Lactococcus lactis subsp. cremoris (strain SK11): glyS (Q02Z93; by sequence model); glyQ (Q02Z94; by sequence model)
- Lactococcus lactis subsp. lactis (strain IL1403) (Streptococcus lactis): glyS (Q9CGK0; by sequence model); glyQ (Q9CGK1; by sequence model)
- Laribacter hongkongensis (strain HLHK9): glyQ (C1D4E5; by sequence model)
- Latilactobacillus sakei subsp. sakei (strain 23K) (Lactobacillus sakei subsp. sakei): glyS (Q38X99; by sequence model); glyQ (Q38XA0; by sequence model)
- Lawsonia intracellularis (strain PHE/MN1-00): glyQ (Q1MRM0; by sequence model); glyS (Q1MRM1; by sequence model)
- Leifsonia xyli subsp. xyli (strain CTCB07): glyQS (Q6AHF7; by sequence model)
- Leptospira borgpetersenii serovar Hardjo-bovis (strain JB197): glyQS (Q04QV5; by sequence model)
- Leptospira borgpetersenii serovar Hardjo-bovis (strain L550): glyQS (Q04Z62; by sequence model)
- Leptospira interrogans serogroup Icterohaemorrhagiae serovar Lai (strain 56601): glyQS (Q8F6C0; by sequence model)
- Leptospira interrogans serogroup Icterohaemorrhagiae serovar copenhageni (strain Fiocruz L1-130): glyQS (Q72PW7; by sequence model)
- Leptothrix cholodnii (strain ATCC 51168 / LMG 8142 / SP-6) (Leptothrix discophora (strain SP-6)): glyS (B1Y7P2; by sequence model); glyQ (B1Y7P3; by sequence model)
- Leuconostoc citreum (strain KM20): glyS (B1MZ60; by sequence model); glyQ (B1MZ61; by sequence model)
- Leuconostoc mesenteroides subsp. mesenteroides (strain ATCC 8293 / DSM 20343 / BCRC 11652 / CCM 1803 / JCM 6124 / NCDO 523 / NBRC 100496 / NCIMB 8023 / NCTC 12954 / NRRL B-1118 / 37Y): glyQ (Q03WY0; by sequence model); glyS (Q03WY1; by sequence model)
- Levilactobacillus brevis (strain ATCC 367 / BCRC 12310 / CIP 105137 / JCM 1170 / LMG 11437 / NCIMB 947 / NCTC 947) (Lactobacillus brevis): glyS (Q03SC5; by sequence model); glyQ (Q03SC6; by sequence model)
- Ligilactobacillus salivarius (strain UCC118) (Lactobacillus salivarius): glyQ (Q1WTP0; by sequence model); glyS (Q1WTP1; by sequence model)
- Limosilactobacillus fermentum (strain NBRC 3956 / LMG 18251) (Lactobacillus fermentum): glyS (B2GBZ7; by sequence model)
- Limosilactobacillus reuteri (strain DSM 20016) (Lactobacillus reuteri): glyS (A5VJI1; by sequence model)
- Limosilactobacillus reuteri subsp. reuteri (strain JCM 1112) (Lactobacillus reuteri): glyS (B2G6Z6; by sequence model)
- Listeria innocua serovar 6a (strain ATCC BAA-680 / CLIP 11262): glyQ (Q92BQ1; by sequence model); glyS (Q92BQ2; by sequence model)
- Listeria monocytogenes serotype 4a (strain HCC23): glyQ (B8DE52; by sequence model); glyS (B8DE53; by sequence model)
- Listeria monocytogenes serotype 4b (strain CLIP80459): glyS (C1KVA5; by sequence model); glyQ (C1KVA6; by sequence model)
- Listeria monocytogenes serotype 4b (strain F2365): glyQ (Q71ZL1; by sequence model); glyS (Q71ZL2; by sequence model)
- Listeria monocytogenes serovar 1/2a (strain ATCC BAA-679 / EGD-e): glyQ (Q8Y753; by sequence model); glyS (Q8Y754; by sequence model)
- Listeria welshimeri serovar 6b (strain ATCC 35897 / DSM 20650 / CCUG 15529 / CIP 8149 / NCTC 11857 / SLCC 5334 / V8): glyS (A0AIQ9; by sequence model); glyQ (A0AIR0; by sequence model)
- Lysinibacillus sphaericus (strain C3-41): glyQS (B1HTI6; by sequence model)
- Macrococcoides caseolyticum (strain JCSC5402) (Macrococcus caseolyticus): glyQS (B9E6V6; by sequence model)
- Magnetococcus marinus (strain ATCC BAA-1437 / JCM 17883 / MC-1): glyS (A0L7K9; by sequence model)
- Malacoplasma penetrans (strain HF-2) (Mycoplasma penetrans): glyQS (Q8EW64; by sequence model)
- Mannheimia succiniciproducens (strain KCTC 0769BP / MBEL55E): glyS (Q65R47; by sequence model); glyQ (Q65R50; by sequence model)
- Maricaulis maris (strain MCS10) (Caulobacter maris): glyQ (Q0AML4; by sequence model)
- Maridesulfovibrio salexigens (strain ATCC 14822 / DSM 2638 / NCIMB 8403 / VKM B-1763) (Desulfovibrio salexigens): glyQ (C6BV68; by sequence model)
- Marinobacter nauticus (strain ATCC 700491 / DSM 11845 / VT8) (Marinobacter aquaeolei): glyS (A1TWM6; by sequence model)
- Mesoplasma florum (strain ATCC 33453 / NBRC 100688 / NCTC 11704 / L1) (Acholeplasma florum): glyQS (Q6F1J8; by sequence model)
- Mesorhizobium japonicum (strain LMG 29417 / CECT 9101 / MAFF 303099) (Mesorhizobium loti (strain MAFF 303099)): glyS (Q986B5; by sequence model); glyQ (Q986B6; by sequence model)
- Methanocaldococcus jannaschii (strain ATCC 43067 / DSM 2661 / JAL-1 / JCM 10045 / NBRC 100440) (Methanococcus jannaschii): glyS (Q57681; by sequence model)
- Methanococcus maripaludis (strain C5 / ATCC BAA-1333): glyS (A4FZX1; by sequence model)
- Methanococcus maripaludis (strain C6 / ATCC BAA-1332): glyS (A9A885; by sequence model)
- Methanococcus maripaludis (strain C7 / ATCC BAA-1331): glyS (A6VIK1; by sequence model)
- Methanococcus maripaludis (strain DSM 14266 / JCM 13030 / NBRC 101832 / S2 / LL): glyS (Q6M0Q7; by sequence model)
- Methanococcus vannielii (strain ATCC 35089 / DSM 1224 / JCM 13029 / OCM 148 / SB): glyS (A6URK3; by sequence model)
- Methanopyrus kandleri (strain AV19 / DSM 6324 / JCM 9639 / NBRC 100938): glyS (Q8TYY9; by sequence model)
- Methanothermobacter thermautotrophicus (strain ATCC 29096 / DSM 1053 / JCM 10044 / NBRC 100330 / Delta H) (Methanobacterium thermoautotrophicum): glyS (O27874; by sequence model)
- Methanothrix thermoacetophila (strain DSM 6194 / JCM 14653 / NBRC 101360 / PT) (Methanosaeta thermophila): glyS (A0B5U4; by sequence model)
- Methylibium petroleiphilum (strain ATCC BAA-1232 / LMG 22953 / PM1): glyQ (A2SL95; by sequence model)
- Methylobacillus flagellatus (strain ATCC 51484 / DSM 6875 / VKM B-1610 / KT): glyQ (Q1H3M2; by sequence model); glyS (Q1H3M3; by sequence model)
- Methylobacterium nodulans (strain LMG 21967 / CNCM I-2342 / ORS 2060): glyS (B8IBI6; by sequence model)
- Methylobacterium radiotolerans (strain ATCC 27329 / DSM 1819 / JCM 2831 / NBRC 15690 / NCIMB 10815 / 0-1): glyS (B1M1W2; by sequence model); glyQ (B1M1W4; by sequence model)
- Methylobacterium sp. (strain 4-46): glyS (B0UNU2; by sequence model)
- Methylorubrum extorquens (strain CM4 / NCIMB 13688) (Methylobacterium extorquens): glyS (B7KUK7; by sequence model)
- Microcystis aeruginosa (strain NIES-843 / IAM M-2473): glyQ (B0JSD7; by sequence model)
- Moorella thermoacetica (strain ATCC 39073 / JCM 9320): glyS (Q2RKV5; by sequence model); glyQ (Q2RKV6; by sequence model)
- Moraxella catarrhalis (Branhamella catarrhalis): glyS (P77891); glyQ (P77892)
- Mus musculus (Mouse): Gars1 (Q9CZD3; physiological direction left-to-right; by similarity)

Enzyme classification: EC 6.1.1.14, glycine--tRNA ligase
Gene Ontology function: GO:0004820 glycine-tRNA ligase activity
Cross-references: EcoCyc GLYCINE--TRNA-LIGASE-RXN; MetaCyc GLYCINE--TRNA-LIGASE-RXN; KEGG R03654
Rhea entry RHEA:16013. (part 1 of 2)
